Organism: Homo sapiens

Regulation collected from pathway and interaction resources:
E2F1 (Transcription factor E2F1) inhibits [this gene product] [ACSN, SPIKE; PMID 16181749, 18319725]
E2F1 (Transcription factor E2F1) represses transcription of [this gene product] [ExTRI, FANTOM4, NTNU.Curated, TFactS, TRRUST, DoRothEA confidence A; PMID 16181749]
NFYA (Nuclear transcription factor Y subunit alpha) induces transcription of [this gene product] [ARACNe-GTEx, FANTOM4, HOCOMOCO, TFactS, DoRothEA confidence B; PMID 16181749]
Binding partners, no direction known: DCP1A [DIP, HINT, HuRI, IntAct; PMID 23085078, 19150429, 24510189, 33961781, 25416956, 31515488, 32296183]; ESR1 [HINT, HPRD, Lit-BM-17, SPIKE; PMID 11574675, 15604093]; ESRRA [HPRD, SPIKE; PMID 11574675]; ESRRG [HINT, HPRD, HuRI, Lit-BM-17; PMID 14651967, 15604093]; NR5A1 [HPRD, Lit-BM-17, SPIKE; PMID 11574675, 16189514]; RARA [HPRD, SPIKE; PMID 11574675, 16713569]; RORA [HPRD, InnateDB; PMID 15604093]; ZBTB16 [HPRD, SPIKE; PMID 16169070]

Intercellular roles and location: intracellular

Target: PNRC2
Identifier: Q9NPJ4
Protein name: Proline-rich nuclear receptor coactivator 2